ywkD to racA operon
Bacillus subtilis 168, SubtiWiki

Genes in order:
1. ywkD (BSU_37020): unknown
2. racA (BSU_37030): cell division protein
